RPB2 (SGD:S000005677)
Organism: Saccharomyces cerevisiae S288C
Type: Gene Ontology causal activity model

Annotated activities:
- RPB2 has DNA binding [direct assay: PMID 26945063]
- RPB2 has mRNA binding [high throughput direct assay: PMID 23222640]
- RPB2 acts in transcription by RNA polymerase II [mutant phenotype: PMID 2406558]
- RPB2 has zinc ion binding [automatically integrated combinatorial: PMID 30358795]
Other statements:
- RPB2 (active in proteasome storage granule) [direct assay: PMID 41500282]
- RPB2 (contributes to DNA-directed RNA polymerase activity) [direct assay: PMID 8288647]
- RPB2 (contributes to RNA-directed RNA polymerase activity) [direct assay: PMID 18004386]
- RPB2 (located in cytoplasmic stress granule) [high throughput direct assay: PMID 26777405]
- RPB2 (located in mitochondrion) [high throughput direct assay: PMID 16823961]
- RPB2 (located in nucleus) [high throughput direct assay: PMID 22842922]
- RPB2 (part of RNA polymerase II, core complex) [direct assay: PMID 1331084]
- RPB2 (part of RNA polymerase II, core complex) [direct assay: PMID 2183013]
- RPB2 (part of RNA polymerase II, core complex) [direct assay: PMID 2186966]